EC 5.6.2.6: NS3 protein (BRENDA)

Protein in West Nile virus: studied in [Despins 2010]
Natural substrates and products in West Nile virus: ATP + H2O -> ADP + phosphate (the West Nile virus RNA helicase uses the energy derived from the hydrolysis of nucleotides to separate complementary strands of RNA) [Despins 2010]
Substrates and products in West Nile virus: 2',3'-dideoxy-ATP + H2O -> 2',3'-dideoxy-ADP + phosphate (53% of the phosphohydrolase activity with ATP) [Despins 2010]; 2',3'-dideoxy-GTP + H2O -> 2',3'-dideoxy-GDP + phosphate (28% of the phosphohydrolase activity with ATP) [Despins 2010]; 2'-deoxy-ATP + H2O -> 2'-deoxy-ADP + phosphate (62% of the phosphohydrolase activity with ATP) [Despins 2010]; 2'-deoxy-GTP + H2O -> 2'-deoxy-GDP + phosphate (39% of the phosphohydrolase activity with ATP) [Despins 2010]; 2'-deoxy-L-GTP + H2O -> 2'-deoxy-L-GDP + phosphate (11% of the phosphohydrolase activity with ATP) [Despins 2010]; 2'-fluoro-2'-deoxy-ATP + H2O -> 2'-fluoro-2'-deoxy-ADP + phosphate (63% of the phosphohydrolase activity with ATP) [Despins 2010]; 2'-fluoro-2'-deoxy-GTP + H2O -> 2'-fluoro-2'-deoxy-GDP + phosphate (22% of the phosphohydrolase activity with ATP) [Despins 2010]; 2'-O-methyl-GTP + H2O -> 2'-O-methyl-GDP + phosphate (24% of the phosphohydrolase activity with ATP) [Despins 2010]; 2-amino-ATP + H2O -> 2-amino-ADP + phosphate (103% of the phosphohydrolase activity with ATP) [Despins 2010]; 2-hydroxy-ATP + H2O -> 2-hydroxy-ADP + phosphate (40% of the phosphohydrolase activity with ATP) [Despins 2010]; 3'-deoxy-ATP + H2O -> 3'-deoxy-ADP + phosphate (60% of the phosphohydrolase activity with ATP) [Despins 2010]; 3'-deoxy-GTP + H2O -> 3'-deoxy-GDP + phosphate (12% of the phosphohydrolase activity with ATP) [Despins 2010]; 3'-O-methyl-GTP + H2O -> 3'-O-methyl-GDP + phosphate (35% of the phosphohydrolase activity with ATP) [Despins 2010]; 6-methyl-thio-GTP + H2O -> 6-methyl-thio-GDP + phosphate (40% of the phosphohydrolase activity with ATP) [Despins 2010]; 6-methyl-thio-ITP + H2O -> 6-methyl-thio-IDP + phosphate (16% of the phosphohydrolase activity with ATP) [Despins 2010]; 6-thio-GTP + H2O -> 6-thio-GDP + phosphate (93% of the phosphohydrolase activity with ATP) [Despins 2010]; 7-methyl-GTP + H2O -> 7-methyl-GDP + phosphate (14% of the phosphohydrolase activity with ATP) [Despins 2010]; 8-bromo-ATP + H2O -> 8-bromo-ADP + phosphate (124% of the phosphohydrolase activity with ATP) [Despins 2010]; 8-bromo-GTP + H2O -> 8-bromo-GDP + phosphate (19% of the phosphohydrolase activity with ATP) [Despins 2010]; 8-iodo-GTP + H2O -> 8-iodo-GDP + phosphate (54% of the phosphohydrolase activity with ATP) [Despins 2010]; ara-ATP + H2O -> ara-ADP + phosphate (18% of the phosphohydrolase activity with ATP) [Despins 2010]; ATP + H2O -> ADP + phosphate (the amino acids Arg185, Arg202 and Asn417 are critical for phosphohydrolysis) [Despins 2010]
Substrates and products in West Nile virus: GTP + H2O -> GDP + phosphate (49% of the phosphohydrolase activity with ATP) [Despins 2010]; ITP + H2O -> IDP + phosphate (49% of the phosphohydrolase activity with ATP) [Despins 2010]; N1-methyl-ATP + H2O -> N1-methyl-ADP + phosphate (66% of the phosphohydrolase activity with ATP) [Despins 2010]; N1-methyl-GTP + H2O -> N1-methyl-GDP + phosphate (49% of the phosphohydrolase activity with ATP) [Despins 2010]; N6-methyl-ATP + H2O -> N6-methyl-ADP + phosphate (43% of the phosphohydrolase activity with ATP) [Despins 2010]; O6-methyl-GTP + H2O -> O6-methyl-GDP + phosphate (17% of the phosphohydrolase activity with ATP) [Despins 2010]; ribavirin triphosphate + H2O -> ribavirin diphosphate + phosphate (36% of the phosphohydrolase activity with ATP) [Despins 2010]; XTP + H2O -> XDP + phosphate (40% of the phosphohydrolase activity with ATP) [Despins 2010]
Inhibitors (-) in West Nile virus: 2',3'-dideoxy-ATP [Despins 2010]; 2',3'-dideoxy-GTP [Despins 2010]; 2'-deoxy-ATP [Despins 2010]; 2'-deoxy-GTP [Despins 2010]; 2'-deoxy-L-GTP [Despins 2010]; 2'-fluoro-2'-deoxy-ATP [Despins 2010]; 2-amino-ATP [Despins 2010]; 2-hydroxy-ATP [Despins 2010]; 3'-deoxy-ATP [Despins 2010]; 6-methyl-thio-ITP [Despins 2010]; 6-thio-GTP [Despins 2010]; 7-methyl-GTP [Despins 2010]; 8-bromo-ATP [Despins 2010]; ara-ATP [Despins 2010]; ATP [Despins 2010]; GTP [Despins 2010]; ITP [Despins 2010]; N1-methyl-ATP [Despins 2010]; N1-methyl-GTP [Despins 2010]; N6-methyl-ATP [Despins 2010]; ribavirin triphosphate [Despins 2010]
Ki in West Nile virus: 0.2 mM for 2-amino-ATP (pH 7.5, 37°C, wild-type enzyme, inhibition of the ATPase reaction) [Despins 2010]; 0.3 mM for ATP (pH 7.5, 37°C, wild-type enzyme) [Despins 2010]; 0.3 mM for 2',3'-dideoxy-GTP (pH 7.5, 37°C, wild-type enzyme, inhibition of the ATPase reaction) [Despins 2010]; 0.4 mM for 2'-fluoro-2'-deoxy-ATP (pH 7.5, 37°C, wild-type enzyme, inhibition of the ATPase reaction) [Despins 2010]; 0.5 mM for ara-ATP (pH 7.5, 37°C, wild-type enzyme, inhibition of the ATPase reaction) [Despins 2010]; 0.5 mM for 3'-deoxy-ATP (pH 7.5, 37°C, wild-type enzyme, inhibition of the ATPase reaction) [Despins 2010]; 0.5 mM for N6-methyl-ATP (pH 7.5, 37°C, wild-type enzyme, inhibition of the ATPase reaction) [Despins 2010]; 0.6 mM for 2',3'-dideoxy-ATP (pH 7.5, 37°C, wild-type enzyme, inhibition of the ATPase reaction) [Despins 2010]; 0.6 mM for 2'-deoxy-ATP (pH 7.5, 37°C, wild-type enzyme, inhibition of the ATPase reaction) [Despins 2010]; 0.6 mM for 6-methyl-thio-ITP (pH 7.5, 37°C, wild-type enzyme, inhibition of the ATPase reaction) [Despins 2010]; 0.7 mM for 8-bromo-ATP (pH 7.5, 37°C, wild-type enzyme, inhibition of the ATPase reaction) [Despins 2010]; 0.9 mM for ITP (pH 7.5, 37°C, wild-type enzyme, inhibition of the ATPase reaction) [Despins 2010]; 1 mM for 7-methyl-GTP (pH 7.5, 37°C, wild-type enzyme, inhibition of the ATPase reaction) [Despins 2010]; 1.3 mM for 2'-deoxy-L-GTP (pH 7.5, 37°C, wild-type enzyme, inhibition of the ATPase reaction) [Despins 2010]; 1.5 mM for N1-methyl-ATP (pH 7.5, 37°C, wild-type enzyme, inhibition of the ATPase reaction) [Despins 2010]; 2.3 mM for ribavirin triphosphate (pH 7.5, 37°C, wild-type enzyme, inhibition of the ATPase reaction) [Despins 2010]; 2.4 mM for 2-hydroxy-ATP (pH 7.5, 37°C, wild-type enzyme, inhibition of the ATPase reaction) [Despins 2010]; 2.6 mM for N1-methyl-GTP (pH 7.5, 37°C, wild-type enzyme, inhibition of the ATPase reaction) [Despins 2010]; 3.4 mM for 2'-deoxy-GTP (pH 7.5, 37°C, wild-type enzyme, inhibition of the ATPase reaction) [Despins 2010]; 8.1 mM for GTP (pH 7.5, 37°C, wild-type enzyme, inhibition of the ATPase reaction) [Despins 2010]
IC50 in West Nile virus: 0.3 mM for 2-amino-ATP (pH 7.5, 37°C, wild-type enzyme, inhibition of the ATPase reaction) [Despins 2010]; 0.4 mM for ATP (pH 7.5, 37°C, wild-type enzyme) [Despins 2010]; 0.5 mM for 2'-fluoro-2'-deoxy-ATP (pH 7.5, 37°C, wild-type enzyme, inhibition of the ATPase reaction) [Despins 2010]; 0.5 mM for 2',3'-dideoxy-GTP (pH 7.5, 37°C, wild-type enzyme, inhibition of the ATPase reaction) [Despins 2010]; 0.7 mM for ara-ATP (pH 7.5, 37°C, wild-type enzyme, inhibition of the ATPase reaction) [Despins 2010]; 0.7 mM for 3'-deoxy-ATP (pH 7.5, 37°C, wild-type enzyme, inhibition of the ATPase reaction) [Despins 2010]; 0.7 mM for N6-methyl-ATP (pH 7.5, 37°C, wild-type enzyme, inhibition of the ATPase reaction) [Despins 2010]; 0.8 mM for 2',3'-dideoxy-ATP (pH 7.5, 37°C, wild-type enzyme, inhibition of the ATPase reaction) [Despins 2010]; 0.8 mM for 6-methyl-thio-ITP (pH 7.5, 37°C, wild-type enzyme, inhibition of the ATPase reaction) [Despins 2010]; 0.9 mM for 2'-deoxy-ATP (pH 7.5, 37°C, wild-type enzyme, inhibition of the ATPase reaction) [Despins 2010]; 0.9 mM for 8-bromo-ATP (pH 7.5, 37°C, wild-type enzyme, inhibition of the ATPase reaction) [Despins 2010]; 1.2 mM for ITP (pH 7.5, 37°C, wild-type enzyme, inhibition of the ATPase reaction) [Despins 2010]; 1.4 mM for 7-methyl-GTP (pH 7.5, 37°C, wild-type enzyme, inhibition of the ATPase reaction) [Despins 2010]; 1.8 mM for 2'-deoxy-L-GTP (pH 7.5, 37°C, wild-type enzyme, inhibition of the ATPase reaction) [Despins 2010]; 2 mM for N1-methyl-ATP (pH 7.5, 37°C, wild-type enzyme, inhibition of the ATPase reaction) [Despins 2010]; 2.7 mM for 6-thio-GTP (pH 7.5, 37°C, wild-type enzyme, inhibition of the ATPase reaction) [Despins 2010]; 3.1 mM for ribavirin triphosphate (pH 7.5, 37°C, wild-type enzyme, inhibition of the ATPase reaction) [Despins 2010]; 3.3 mM for 2-hydroxy-ATP (pH 7.5, 37°C, wild-type enzyme, inhibition of the ATPase reaction) [Despins 2010]; 3.5 mM for N1-methyl-GTP (pH 7.5, 37°C, wild-type enzyme, inhibition of the ATPase reaction) [Despins 2010]; 11 mM for GTP (pH 7.5, 37°C, wild-type enzyme, inhibition of the ATPase reaction) [Despins 2010]
KM in West Nile virus: 0.09 mM for GTP (pH 7.5, 37°C, mutant enzyme F179A) [Despins 2010]; 0.09 mM for GTP (pH 7.5, 37°C, mutant enzyme K187A) [Despins 2010]; 0.1 mM for GTP (pH 7.5, 37°C, mutant enzyme K186A) [Despins 2010]; 0.11 mM for GTP (pH 7.5, 37°C, mutant enzyme E173A) [Despins 2010]; 0.14 mM for ATP (pH 7.5, 37°C, wild-type enzyme) [Despins 2010]; 0.18 mM for ATP (pH 7.5, 37°C, mutant enzyme D172A) [Despins 2010]; 0.18 mM for ATP (pH 7.5, 37°C, mutant enzyme F179A) [Despins 2010]; 0.2 mM for ATP (pH 7.5, 37°C, mutant enzyme R170A) [Despins 2010]; 0.2 mM for ATP (pH 7.5, 37°C, mutant enzyme E173A) [Despins 2010]; 0.22 mM for ATP (pH 7.5, 37°C, mutant enzyme E169A) [Despins 2010]; 0.23 mM for GTP (pH 7.5, 37°C, mutant enzyme E182A) [Despins 2010]; 0.24 mM for ATP (pH 7.5, 37°C, mutant enzyme E180A) [Despins 2010]; 0.27 mM for GTP (pH 7.5, 37°C, mutant enzyme R170A) [Despins 2010]; 0.27 mM for GTP (pH 7.5, 37°C, mutant enzyme E180A) [Despins 2010]; 0.27 mM for ATP (pH 7.5, 37°C, mutant enzyme E182A) [Despins 2010]; 0.29 mM for GTP (pH 7.5, 37°C, mutant enzyme Q188A) [Despins 2010]; 0.33 mM for GTP (pH 7.5, 37°C, mutant enzyme D172A) [Despins 2010]; 0.34 mM for GTP (pH 7.5, 37°C, mutant enzyme E169A) [Despins 2010]; 0.35 mM for GTP (pH 7.5, 37°C, wild-type enzyme) [Despins 2010]; 0.39 mM for ATP (pH 7.5, 37°C, mutant enzyme K186A) [Despins 2010]; 0.64 mM for ATP (pH 7.5, 37°C, mutant enzyme Q188A) [Despins 2010]; 0.94 mM for ATP (pH 7.5, 37°C, mutant enzyme K187A) [Despins 2010]
kcat in West Nile virus: 0.58 s-1 for ATP (pH 7.5, 37°C, mutant enzyme D172A) [Despins 2010]; 0.92 s-1 for GTP (pH 7.5, 37°C, mutant enzyme D172A) [Despins 2010]; 0.92 s-1 for ATP (pH 7.5, 37°C, mutant enzyme E173A) [Despins 2010]; 1 s-1 for ATP (pH 7.5, 37°C, mutant enzyme R170A) [Despins 2010]; 1 s-1 for GTP (pH 7.5, 37°C, mutant enzyme K187A) [Despins 2010]; 1.1 s-1 for GTP (pH 7.5, 37°C, mutant enzyme E173A) [Despins 2010]; 1.1 s-1 for GTP (pH 7.5, 37°C, mutant enzyme F179A) [Despins 2010]; 1.1 s-1 for ATP (pH 7.5, 37°C, mutant enzyme E180A) [Despins 2010]; 1.2 s-1 for ATP (pH 7.5, 37°C, mutant enzyme F179A) [Despins 2010]; 1.25 s-1 for ATP (pH 7.5, 37°C, mutant enzyme E169A) [Despins 2010]; 1.3 s-1 for GTP (pH 7.5, 37°C, mutant enzyme E180A) [Despins 2010]; 1.7 s-1 for GTP (pH 7.5, 37°C, mutant enzyme R170A) [Despins 2010]; 1.7 s-1 for GTP (pH 7.5, 37°C, mutant enzyme K186A) [Despins 2010]; 1.7 s-1 for GTP (pH 7.5, 37°C, mutant enzyme Q188A) [Despins 2010]; 1.83 s-1 for GTP (pH 7.5, 37°C, mutant enzyme E169A) [Despins 2010]; 2.2 s-1 for ATP (pH 7.5, 37°C, mutant enzyme K187A) [Despins 2010]; 2.7 s-1 for ATP (pH 7.5, 37°C, mutant enzyme K186A) [Despins 2010]; 2.75 s-1 for GTP (pH 7.5, 37°C, wild-type enzyme) [Despins 2010]; 3 s-1 for ATP (pH 7.5, 37°C, wild-type enzyme) [Despins 2010]; 3.3 s-1 for ATP (pH 7.5, 37°C, mutant enzyme E182A) [Despins 2010]; 3.3 s-1 for ATP (pH 7.5, 37°C, mutant enzyme Q188A) [Despins 2010]; 3.6 s-1 for GTP (pH 7.5, 37°C, mutant enzyme E182A) [Despins 2010]
kcat/KM in West Nile virus: 1.7 mM-1 s-1 for ATP (pH 7.5, 37°C, mutant enzyme E180A) [Despins 2010]; 2.3 mM-1 s-1 for ATP (pH 7.5, 37°C, mutant enzyme K187A) [Despins 2010]; 2.79 mM-1 s-1 for GTP (pH 7.5, 37°C, mutant enzyme D172A) [Despins 2010]; 3.22 mM-1 s-1 for ATP (pH 7.5, 37°C, mutant enzyme D172A) [Despins 2010]; 4.6 mM-1 s-1 for ATP (pH 7.5, 37°C, mutant enzyme E173A) [Despins 2010]; 4.8 mM-1 s-1 for GTP (pH 7.5, 37°C, mutant enzyme E180A) [Despins 2010]; 5 mM-1 s-1 for ATP (pH 7.5, 37°C, mutant enzyme R170A) [Despins 2010]; 5.2 mM-1 s-1 for ATP (pH 7.5, 37°C, mutant enzyme Q188A) [Despins 2010]; 5.38 mM-1 s-1 for GTP (pH 7.5, 37°C, mutant enzyme E169A) [Despins 2010]; 5.68 mM-1 s-1 for ATP (pH 7.5, 37°C, mutant enzyme E169A) [Despins 2010]; 5.9 mM-1 s-1 for GTP (pH 7.5, 37°C, mutant enzyme Q188A) [Despins 2010]; 6.3 mM-1 s-1 for GTP (pH 7.5, 37°C, mutant enzyme R170A) [Despins 2010]; 6.7 mM-1 s-1 for ATP (pH 7.5, 37°C, mutant enzyme F179A) [Despins 2010]; 6.9 mM-1 s-1 for ATP (pH 7.5, 37°C, mutant enzyme K186A) [Despins 2010]; 10 mM-1 s-1 for GTP (pH 7.5, 37°C, mutant enzyme E173A) [Despins 2010]; 11 mM-1 s-1 for GTP (pH 7.5, 37°C, mutant enzyme K187A) [Despins 2010]; 12 mM-1 s-1 for GTP (pH 7.5, 37°C, mutant enzyme F179A) [Despins 2010]; 12.2 mM-1 s-1 for ATP (pH 7.5, 37°C, mutant enzyme E182A) [Despins 2010]; 15.7 mM-1 s-1 for GTP (pH 7.5, 37°C, mutant enzyme E182A) [Despins 2010]; 17 mM-1 s-1 for GTP (pH 7.5, 37°C, mutant enzyme K186A) [Despins 2010]; 21.43 mM-1 s-1 for ATP (pH 7.5, 37°C, wild-type enzyme) [Despins 2010]; 22.26 mM-1 s-1 for GTP (pH 7.5, 37°C, wild-type enzyme) [Despins 2010]
Function in West Nile virus: physiological function (the West Nile virus RNA helicase uses the energy derived from the hydrolysis of nucleotides to separate complementary strands of RNA) [Despins 2010]
Variants in West Nile virus: D172A (the ration of (kcat/Km)ATP/(kcat/Km)GTP is 41% of the ratio determined for the wild-type enzyme) [Despins 2010]; E169A (the ration of (kcat/Km)ATP/(kcat/Km)GTP is 38% of the ratio determined for the wild-type enzyme) [Despins 2010]; E173A (the ration of (kcat/Km)ATP/(kcat/Km)GTP is 17% of the ratio determined for the wild-type enzyme) [Despins 2010]; E180A (the ration of (kcat/Km)ATP/(kcat/Km)GTP is 35% of the ratio determined for the wild-type enzyme) [Despins 2010]; E182A (the ration of (kcat/Km)ATP/(kcat/Km)GTP is 29% of the ratio determined for the wild-type enzyme) [Despins 2010]; F179A (the ration of (kcat/Km)ATP/(kcat/Km)GTP is 19% of the ratio determined for the wild-type enzyme) [Despins 2010]; K186A (the ration of (kcat/Km)ATP/(kcat/Km)GTP is 15% of the ratio determined for the wild-type enzyme) [Despins 2010]; K187A (the ration of (kcat/Km)ATP/(kcat/Km)GTP is 8% of the ratio determined for the wild-type enzyme) [Despins 2010]; Q188A (the ration of (kcat/Km)ATP/(kcat/Km)GTP is 33% of the ratio determined for the wild-type enzyme) [Despins 2010]; R170A (the ration of (kcat/Km)ATP/(kcat/Km)GTP is 31% of the ratio determined for the wild-type enzyme) [Despins 2010]; R185A (inactive mutant enzyme) [Despins 2010]
pH optimum in West Nile virus: 7.5 (assay at) [Despins 2010]
Temperature optimum in West Nile virus: 37 °C (assay at) [Despins 2010]
Names used in West Nile virus: NS3 protein [Despins 2010]

References:
[Despins 2010] Despins, S.; Issur, M.; Bougie, I.; Bisaillon, M. Deciphering the molecular basis for nucleotide selection by the West Nile virus RNA helicase (2010), Nucleic Acids Res., 38, 5493-5506.